Relations of Homo sapiens N,N-dimethylethanolamine phosphate in Recon X, through Pathway Commons
These relations were computed from reaction records, so a cited paper may support only one of the underlying steps.

N,N-dimethylethanolamine phosphate is produced from N-methylethanolaminium phosphate(1-) [PMID 2403362]; S-adenosyl-L-homocysteine [PMID 2403362]; S-adenosyl-L-methionine [PMID 2403362]; choline phosphate(1-) [PMID 2403362].
N,N-dimethylethanolamine phosphate is used to produce N-methylethanolaminium phosphate(1-) [PMID 2403362]; S-adenosyl-L-homocysteine [PMID 2403362]; S-adenosyl-L-methionine [PMID 2403362]; choline phosphate(1-) [PMID 2403362].
N,N-dimethylethanolamine phosphate reacts with S-adenosyl-L-homocysteine [PMID 2403362]; S-adenosyl-L-methionine [PMID 2403362].